Organism: Homo sapiens

Regulation collected from pathway and interaction resources:
Binding partners, no direction known: SFR1 [HINT, IntAct; PMID 21252223, 33961781]

Intercellular roles and location: intracellular

Target: SWI5
Identifier: Q1ZZU3
Protein name: DNA repair protein SWI5 homolog